Reactions and enzymes of one metabolic pathway
- phosphoethanolamine N-methyltransferase (EC 2.1.1.103) [Arabidopsis thaliana NMT1, NMT2, NMT3]: S-adenosyl-L-methionine + ethanolamine phosphate = S-adenosyl-L-homocysteine + N-methylethanolamine phosphate
   note: natural substrates
   ids: KEGG R02037; MetaCyc 2.1.1.103-RXN; SABIO-RK 2059; BRENDA BR43862
- phosphoethanolamine N-methyltransferase (EC 2.1.1.103) [Arabidopsis thaliana NMT1, NMT2, NMT3]: S-adenosyl-L-methionine + 2-(methylamino)ethyl phosphate = S-adenosyl-L-homocysteine + 2-(dimethylamino)ethyl phosphate
   note: natural substrates
   ids: KEGG R06868; MetaCyc RXN-5642; BRENDA BS319571
- phosphoethanolamine N-methyltransferase (EC 2.1.1.103) [Arabidopsis thaliana NMT1, NMT2, NMT3]: S-adenosyl-L-methionine + phosphodimethylethanolamine = S-adenosyl-L-homocysteine + phosphocholine
   note: natural substrates
   ids: KEGG R06869; MetaCyc RXN-5643; SABIO-RK 6444; BRENDA BS319572
- no enzyme assigned;  (EC 4.1.1): L-Serine <=> Ethanolamine + CO2
   note: natural substrates
   ids: MetaCyc RXN-5641; SABIO-RK 15656
- alkaline phosphatase (EC 3.1.3.1) [Homo sapiens ALPP, ALPI, ALPG, ALPL; Mus musculus Iap, Alpg, Alpl; Saccharomyces cerevisiae S288C PHO8; Escherichia coli K-12 phoA; Bacillus subtilis subsp. subtilis str. 168 phoB, phoA, phoD]; acid phosphatase (EC 3.1.3.2) [Homo sapiens ACP7, ACP5, ACP1, ACP2, ACP3; Mus musculus Acp7, Acp5, Acp1, Acp2, Acp3; Saccharomyces cerevisiae S288C PHO3, PHO5, PHO11, PHO12, DIA3, LTP1; Escherichia coli K-12 aphA; Arabidopsis thaliana PAP10, PAP11, PAP12, PAP13, PAP15, PAP17, PAP18, PAP19, PAP20, PAP21, PAP22, PAP23]; phosphoethanolamine/phosphocholine phosphatase (EC 3.1.3.75) [Homo sapiens PHOSPHO1, ALPL; Mus musculus Phospho1, Alpl]; choline-sulfatase (EC 3.1.6.6): phosphocholine + H2O = choline + phosphate
   note: natural substrates
   ids: KEGG R06871; MetaCyc RXN-5647; SABIO-RK 6446; BRENDA BR48526
- choline kinase (EC 2.7.1.32) [Homo sapiens CHKA, CHKB; Mus musculus Chka, Chkb; Saccharomyces cerevisiae S288C CKI1; Arabidopsis thaliana CK1, At1g74320, At4g09760]; ethanolamine kinase (EC 2.7.1.82) [Homo sapiens CHKA, CHKB, ETNK1, ETNK2; Mus musculus Chka, Chkb, Etnk1, Etnk2; Saccharomyces cerevisiae S288C EKI1; Arabidopsis thaliana EMB1187]: ATP + ethanolamine = ADP + O-phosphoethanolamine
   note: natural substrates
   ids: KEGG R01468; MetaCyc ETHANOLAMINE-KINASE-RXN; SABIO-RK 1644; BRENDA BR47808
Gene names in square brackets are Swiss-Prot proteins with that EC number.

Pathway: choline biosynthesis I (MetaCyc pathway; reactions matched in BKMS-react)